ABC-type tungstate transporter
Rhea reaction RHEA:35027

Enzyme classification: EC 7.3.2.6, ABC-type tungstate transporter
Equation: tungstate(in) + ATP + H2O = tungstate(out) + ADP + phosphate + H(+)
Left side:
- tungstate (inside): CHEBI:46502; formula O4W, charge -2; SMILES O=[W](=O)([O-])[O-]
- ATP [ATP(4−)]: CHEBI:30616; formula C10H12N5O13P3, charge -4; SMILES Nc1ncnc2c1ncn2[C@@H]1O[C@H](COP(=O)([O-])OP(=O)([O-])OP(=O)([O-])[O-])[C@@H](O)[C@H]1O
- H2O [water]: CHEBI:15377; formula H2O, charge 0; SMILES O
Right side:
- tungstate (outside): CHEBI:46502; formula O4W, charge -2; SMILES O=[W](=O)([O-])[O-]
- ADP [ADP(3−)]: CHEBI:456216; formula C10H12N5O10P2, charge -3; SMILES Nc1ncnc2c1ncn2[C@@H]1O[C@H](COP(=O)([O-])OP(=O)([O-])[O-])[C@@H](O)[C@H]1O
- phosphate [hydrogenphosphate]: CHEBI:43474; formula HO4P, charge -2; SMILES O=P([O-])([O-])O
- H(+) [hydron]: CHEBI:15378; formula H, charge 1; SMILES [H+]
Reaction SMILES (left to right): O=[W](=O)([O-])[O-].NC1=NC=NC2=C1N=CN2[C@@H]1O[C@H](COP(=O)([O-])OP(=O)([O-])OP(=O)([O-])[O-])[C@@H](O)[C@H]1O.[H]O[H]>>O=[W](=O)([O-])[O-].NC1=NC=NC2=C1N=CN2[C@@H]1O[C@H](COP(=O)([O-])OP(=O)([O-])[O-])[C@@H](O)[C@H]1O.O=P([O-])([O-])O.[H+]
Status: approved, transport across a membrane, chemically balanced.
Gene Ontology function: GO:1901238 ABC-type tungstate transporter activity
Cross-references: MetaCyc TRANS-RXN-242B; KEGG R10531

Enzymes curated in Swiss-Prot (8 proteins, 8 organisms):
- Archaeoglobus fulgidus (strain ATCC 49558 / DSM 4304 / JCM 9628 / NBRC 100126 / VC-16): wtpC, Molybdate/tungstate import ATP-binding protein WtpC (O30144; by similarity)
- Campylobacter jejuni subsp. jejuni serotype O:2 (strain ATCC 700819 / NCTC 11168): tupC, Tungstate uptake system ATP-binding protein TupC (Q0P887; curator inference; PMID:19818021)
- Methanocaldococcus jannaschii (strain ATCC 43067 / DSM 2661 / JAL-1 / JCM 10045 / NBRC 100440) (Methanococcus jannaschii): wtpC, Molybdate/tungstate import ATP-binding protein WtpC (Q58762; by similarity)
- Peptoclostridium acidaminophilum (Eubacterium acidaminophilum): tupC, Tungstate uptake system ATP-binding protein TupC (Q93KD4; curator inference; PMID:11292832)
- Pyrococcus abyssi (strain GE5 / Orsay): wtpC, Molybdate/tungstate import ATP-binding protein WtpC (Q9V2C0; by similarity)
- Pyrococcus furiosus (strain ATCC 43587 / DSM 3638 / JCM 8422 / Vc1): wtpC, Molybdate/tungstate import ATP-binding protein WtpC (Q8U4K3; curator inference; PMID:16952940)
- Pyrococcus horikoshii (strain ATCC 700860 / DSM 12428 / JCM 9974 / NBRC 100139 / OT-3): wtpC, Molybdate/tungstate import ATP-binding protein WtpC (O57896; by similarity)
- Thermococcus kodakarensis (strain ATCC BAA-918 / JCM 12380 / KOD1) (Pyrococcus kodakaraensis (strain KOD1)): wtpC, Molybdate/tungstate import ATP-binding protein WtpC (Q5JEB0; by similarity)

Literature: PMID:19818021, PMID:11292832, PMID:16952940
